MNXR130205: NADH peroxidase

Reaction: Reduced 3-acetylpyridine-adenine dinucleotide (MNXM727847) + H2O2 (MNXM732620) = 3-Acetylpyridine-adenine dinucleotide (MNXM728473) + 2 H2O (WATER)
Not balanced or not checked.
EC numbers: 1.11.1.1 (NADH peroxidase)

The same reaction in each source database:
- SABIO-RK 10990: H+ + H2O2 + Reduced 3-acetylpyridine-adenine dinucleotide = 2 H2O + 3-Acetylpyridine-adenine dinucleotide
